6-methylthiohexylhydroximate (cpd26637) in ModelSEED biochemistry

formula C7H14NOS2, charge -1, mass 193.0; SMILES CSCCCCCC([S-])=NO; InChIKey HZGWSMQRHPTXFL-UHFFFAOYSA-M

Synonyms: (Z)-N-hydroxy-6-(methylsulfanyl)heximidothioate; (E)-N-hydroxy-6-(methylsulfanyl)heximidothioate; (E)-omega-(methylsulfanyl)hexyl-thiohydroximate; (Z)-omega-(methylsulfanyl)hexyl-thiohydroximate

MetaCyc CPDQT-412

Formed in:
- H2O + 6-methylthiohexylhydroximoyl-cysteinylglycine <=> H+ + L-Serylglycine + 6-methylthiohexylhydroximate (rxn21830)
- H2O + S-6-methylthiohexylhydroximoyl-L-cysteine => NH3 + Pyruvate + H+ + 6-methylthiohexylhydroximate (rxn27042, EC 4.4.1.-)
Consumed in:
- 6-methylthiohexylhydroximate + UDP-GLUCOSE => UDP + 5-methylthiopentyldesulfoglucosinolate (rxn27048, EC 2.4.1.195)
- UDP-glucose + 6-methylthiohexylhydroximate => UDP + 5-methylthiopentyldesulfoglucosinolate (rxn37540, EC 2.4.1.195)